TGFB processing and uPA-uPAR-dependent activation
Transforming Growth Factor-Beta and Urokinase-Type Plasminogen Activator: Dangerous Partners in Tumorigenesis—Implications in Skin Cancer. Juan F. Santibanez. ISRN Dermatol. 2013;2013:597927. PMC3732602, Figure 5

TGF-β processing and uPA-uPAR-dependent activation. (a) TGF-β is synthesized as a precursor protein. The signal peptide (SP) targets TGF-β precursor protein to the secretory pathway, which is cleaved during the transit through the rough endoplasmic reticulum (RER); a homodimer of protein is formed and then is cleaved by furin convertase to produce small latent complex (SLC), in which mature TGF-β remains noncovalent bounded to latency-associated peptide (LAP), being in that way as inactive form. Next, SLC by covalently binding to latent TGF-β binding protein (LTBP) produces the large latent complex (LLC); finally, LLC is secreted and stored into the extracellular matrix (ECM) for its subsequent activation. (b) uPA bounded to its uPA receptor (uPAR) activates plasminogen (Plg) to the active form plasmin (Plm); Plm can directly degrade ECM and/or may promote the activation of latent TGF-β by proteolytic cleavage within the N-terminal region of the LAP.

Possible Homo sapiens genes, matched automatically to the figure's text: PLG, FURIN, LAP, 107966124
